Plaa (MGI:MGI:104810)
Organism: Mus musculus
Type: Gene Ontology causal activity model

Annotated activities:
- Plaa acts causally upstream of or within inflammatory response [direct assay: PMID 2052621]
- Plaa has phospholipase A2 activator activity [direct assay: PMID 2052621]
- Plaa has protein binding; input Vcp [physical interaction: PMID 19805280]
- Plaa has protein binding; input Hdac6 [physical interaction: PMID 11689694]
Other statements:
- Plaa (part of cytoplasmic ubiquitin ligase complex) [direct assay: PMID 11689694]